Organism: Homo sapiens
Source: TCDB, family

Members (5):
- CACHD1, CACNA2D1, CACNA2D2, CACNA2D3, CACNA2D4

Category: Ca2+ Channel Auxiliary Subunit α2δ Types 1-4 (CCA-α2δ)